Left side:
- 1-(9Z)-octadecenoyl-2-octadecanoyl-sn-glycero-3-phosphocholine [1-oleoyl-2-stearoyl-sn-glycero-3-phosphocholine]: CHEBI:76073; formula C44H86NO8P, charge 0; SMILES CCCCCCCC/C=C\CCCCCCCC(=O)OC[C@H](COP(=O)([O-])OCC[N+](C)(C)C)OC(=O)CCCCCCCCCCCCCCCCC
- N-(acetyl)-sphing-4-enine [N-acetylsphingosine]: CHEBI:46979; formula C20H39NO3, charge 0; SMILES CCCCCCCCCCCCC/C=C/[C@@H](O)[C@H](CO)NC(C)=O
Right side:
- 1-octadecanoyl-N-(acetyl)-sphing-4-enine [1-O-stearoyl-N-acetylsphingosine]: CHEBI:76074; formula C38H73NO4, charge 0; SMILES CCCCCCCCCCCCC/C=C/[C@@H](O)[C@H](COC(=O)CCCCCCCCCCCCCCCCC)NC(C)=O
- 1-(9Z-octadecenoyl)-sn-glycero-3-phosphocholine [1-O-oleoyl-sn-glycero-3-phosphocholine]: CHEBI:28610; formula C26H52NO7P, charge 0; SMILES CCCCCCCC/C=C\CCCCCCCC(=O)OC[C@@H](O)COP(=O)([O-])OCC[N+](C)(C)C
Reaction SMILES (left to right): CCCCCCCC/C=C\CCCCCCCC(=O)OC[C@H](COP(=O)([O-])OCC[N+](C)(C)C)OC(=O)CCCCCCCCCCCCCCCCC.CCCCCCCCCCCCC/C=C/[C@@H](O)[C@H](CO)NC(C)=O>>CCCCCCCCCCCCC/C=C/[C@@H](O)[C@H](COC(=O)CCCCCCCCCCCCCCCCC)NC(C)=O.CCCCCCCC/C=C\CCCCCCCC(=O)OC[C@@H](O)COP(=O)([O-])OCC[N+](C)(C)C
Status: approved, chemically balanced.

Enzymes curated in Swiss-Prot (5 proteins, 5 organisms):
- Mus musculus (Mouse): Pla2g15, Lysosomal phospholipase A and acyltransferase (Q8VEB4; physiological direction left-to-right; experimental; PMID:16837646)
- Bos taurus (Bovine): PLA2G15, Lysosomal phospholipase A and acyltransferase (Q8WMP9; physiological direction left-to-right; by similarity)
- Canis lupus familiaris (Dog) (Canis familiaris): PLA2G15, Lysosomal phospholipase A and acyltransferase (Q6XPZ3; physiological direction left-to-right; by similarity)
- Homo sapiens (Human): PLA2G15, Lysosomal phospholipase A and acyltransferase (Q8NCC3; physiological direction left-to-right; by similarity)
- Rattus norvegicus (Rat): Pla2g15, Lysosomal phospholipase A and acyltransferase (Q675A5; physiological direction left-to-right; by similarity)

Literature: PMID:16837646, PMID:29724779

These participants make up RHEA:38803: 1-(9Z)-octadecenoyl-2-octadecanoyl-sn-glycero-3-phosphocholine + N-(acetyl)-sphing-4-enine = 1-octadecanoyl-N-(acetyl)-sphing-4-enine + 1-(9Z-octadecenoyl)-sn-glycero-3-phosphocholine
Specific form of: N-(acetyl)-sphing-4-enine + a 1,2-diacyl-sn-glycero-3-phosphocholine = 1-O-acyl-N-(acetyl)-sphing-4-enine + a 1-acyl-sn-glycero-3-phosphocholine (RHEA:44508)
